Left side:
- mogroside I-A1: CHEBI:229951; formula C36H62O9, charge 0; SMILES C[C@H](CC[C@@H](O[C@@H]1O[C@H](CO)[C@@H](O)[C@H](O)[C@H]1O)C(C)(C)O)[C@H]1CC[C@@]2(C)[C@@H]3CC=C4[C@@H](CC[C@H](O)C4(C)C)[C@]3(C)[C@H](O)C[C@]12C
- UDP-alpha-D-glucose [UDP-α-D-glucose(2−)]: CHEBI:58885; formula C15H22N2O17P2, charge -2; SMILES O=c1ccn([C@@H]2O[C@H](COP(=O)([O-])OP(=O)([O-])O[C@H]3O[C@H](CO)[C@@H](O)[C@H](O)[C@H]3O)[C@@H](O)[C@H]2O)c(=O)[nH]1
Right side:
- mogroside IIE [Mogroside II-E]: CHEBI:145198; formula C42H72O14, charge 0; SMILES C[C@H](CC[C@@H](O[C@@H]1O[C@H](CO)[C@@H](O)[C@H](O)[C@H]1O)C(C)(C)O)[C@H]1CC[C@@]2(C)[C@@H]3CC=C4[C@@H](CC[C@H](O[C@@H]5O[C@H](CO)[C@@H](O)[C@H](O)[C@H]5O)C4(C)C)[C@]3(C)[C@H](O)C[C@]12C
- UDP [UDP(3−)]: CHEBI:58223; formula C9H11N2O12P2, charge -3; SMILES O=c1ccn([C@@H]2O[C@H](COP(=O)([O-])OP(=O)([O-])[O-])[C@@H](O)[C@H]2O)c(=O)[nH]1
- H(+) [hydron]: CHEBI:15378; formula H, charge 1; SMILES [H+]
Reaction SMILES (left to right): [H][C@@]12CC=C3C(C)(C)[C@@H](O)CC[C@@]3([H])[C@]1(C)[C@H](O)C[C@@]1(C)[C@@]2(C)CC[C@]1([H])[C@H](C)CC[C@@H](O[C@@H]1O[C@H](CO)[C@@H](O)[C@H](O)[C@H]1O)C(C)(C)O.O=C1C=CN([C@@H]2O[C@H](COP(=O)([O-])OP(=O)([O-])O[C@H]3O[C@H](CO)[C@@H](O)[C@H](O)[C@H]3O)[C@@H](O)[C@H]2O)C(=O)N1>>[H][C@@]12CC=C3C(C)(C)[C@@H](O[C@@H]4O[C@H](CO)[C@@H](O)[C@H](O)[C@H]4O)CC[C@@]3([H])[C@]1(C)[C@H](O)C[C@@]1(C)[C@@]2(C)CC[C@]1([H])[C@H](C)CC[C@@H](O[C@@H]1O[C@H](CO)[C@@H](O)[C@H](O)[C@H]1O)C(C)(C)O.O=C1C=CN([C@@H]2O[C@H](COP(=O)([O-])OP(=O)([O-])[O-])[C@@H](O)[C@H]2O)C(=O)N1.[H+]
Status: approved, chemically balanced.

Enzymes curated in Swiss-Prot (4 proteins, 1 organisms):
- Siraitia grosvenorii (Monk's fruit) (Momordica grosvenorii): UGT720-269-1, Mogroside I-A1 synthase (P0DO66; physiological direction left-to-right; experimental; PMID:27821754); UGT720-269-4, Mogroside I-E synthase (P0DO73; physiological direction left-to-right; experimental; PMID:27821754); UGT74-345-2, Mogroside I-E synthase (P0DO74; physiological direction left-to-right; experimental; PMID:27821754); UGT75-281-2, Mogroside I-E synthase (P0DO75; physiological direction left-to-right; experimental; PMID:27821754)

Literature: PMID:27821754

These participants make up RHEA:80183: mogroside I-A1 + UDP-alpha-D-glucose = mogroside IIE + UDP + H(+)
